Two cell model of Anabaena 33047
A Genome-Scale Metabolic Model of Anabaena 33047 to Guide Genetic Modifications to Overproduce Nylon Monomers. John I. Hendry, et al. Metabolites. 2021 Mar;11(3):168. PMC7999273, F1

Two cell model of Anabaena 33047. The genome-scale metabolic model iAnC892 account for two super-compartments, the vegetative cell and the heterocyst, to capture the diazotrophic life style of this cyanobacterium. The two super-compartments differ only in the presence/absence of few modules colored in yellow. Red dotted lines trace the flow of exchange metabolites between the compartments. Abbreviations: 1,3-BPG, 1,3-bisphosphoglycerate; 3PG, 3-phosphoglycerate; ACA, acetyl-CoA; ATPase, ATP synthase; Cyt b6f, cytochrome b6f; DHAP, dihydroxyacetone phosphate; F6P, fructose-6-phosphate; FBP, fructose-1,6-bisphosphate; FNR, ferredoxin/NADP + reductase; Fdox, oxidized ferredoxin; Fdred, reduced ferredoxin; FQR, ferredoxin/quinone reductase; FUM, fumarate; G3P, glyceraldehyde-3-phosphate; G6P, glucose-6-phosphate; GLN, glutamine; GLU, glutamate; GOGAT, glutamine oxoglutarate aminotransferase; MAL, malate; N2ase, nitrogenase; NDH1, NADPH dehydrogenase; OAA, oxaloacetate; OPPP, oxidative pentose phosphate pathway; PC, plastocyanin; PEP, phosphoenolpyruvate; PQ, plastoquinone; PSI, photosystem I, PYR, pyruvate; R5P, ribose-5-phosphate; RUBP, ribulose-1,5-bisphosphate; RuBisCo, ribulose 1,5-bisphosphate carboxylase/oxygenase; SUC, sucrose.
